MNXR199174: 5-hydroxymethylcytosine in DNA,2-oxoglutarate:oxygen oxidoreductase

Reaction: 2-oxoglutarate + 5-Hydroxymethylcytosine in DNA + O2 = CO2 + 5-Formylcytosine in DNA + succinate + H2O
Mass and charge balanced.
Compounds:
- 2-oxoglutarate (MNXM1368744; chebi:16810), C5H4O5, charge -2, SMILES O=C([O-])CCC(=O)C(=O)[O-]
- 5-Hydroxymethylcytosine in DNA (MNXM726897; keggC:C21031), C20H32N3O18P3*2, charge 0, SMILES [*][C@H]1C[C@H](OP(=O)(O)OC[C@H]2O[C@@H](N3C=C(CO)C(N)=NC3=O)C[C@@H]2OP(=O)(O)OC[C@H]2O[C@@H]([*])C[C@@H]2O)[C@@H](COP(=O)(O)O)O1
- O2 (MNXM735438; chebi:15379), O2, charge 0, SMILES O=O
- CO2 (MNXM13; chebi:16526), CO2, charge 0, SMILES O=C=O
- 5-Formylcytosine in DNA (MNXM1560953; keggC:C22620), C20H30N3O18P3*2, charge 0, SMILES [*][C@H]1C[C@H](OP(=O)(O)OC[C@H]2O[C@@H](N3C=C(C=O)C(N)=NC3=O)C[C@@H]2OP(=O)(O)OC[C@H]2O[C@@H]([*])C[C@@H]2O)[C@@H](COP(=O)(O)O)O1
- succinate (MNXM25; chebi:30031), C4H4O4, charge -2, SMILES O=C([O-])CCC(=O)[O-]
- H2O (WATER; mnx:WATER), H2O, charge 0, SMILES [H]O[H]
EC numbers: 1.14.11.80 (methylcytosine dioxygenase)

The same reaction in each source database:
- KEGG R13108 (5-hydroxymethylcytosine in DNA,2-oxoglutarate:oxygen oxidoreductase): 5-Hydroxymethylcytosine in DNA + 2-Oxoglutarate + Oxygen <=> 5-Formylcytosine in DNA + Succinate + CO2 + H2O
